SynGO synapse annotation of Npy2r
Organism: Rattus norvegicus
Type: Gene Ontology causal activity model
Rationale: Figure 3: Representative recordings of single-cell [Ca2+]i responses to KCl depolarization, in the presence of NPY2R agonist NPY13-36 . Figure 4: Pre-synaptic modulation of [Ca2+]i by NPY receptors was tested on rat hippocampal synaptosomes. Fura-2 loaded synaptosomes were depolarized with KCl, resulting in a subsequent increase in [Ca2+]i. NPY2R agonist NPY13-36 inhibited the increase in [Ca2+]i upon KCl stimulation. Figure 6a: The total glutamate release was found to be significantly decreased upon addition of NPY2R agonist. And the addition of the selective Y2 receptor antagonist, T4-[NPY(33-36)]4, completely prevented the inhibitory effect induced by NPY13-36, further solidifying the role of NPY2R in modulating glutamate release in hippocampal neurons. Figure 7: The role of NPY2R in modulating glutamate release was specifically seen in all regions of the hippocampus: CA1, CA3 and DAG. 11/01/2021 Dnyanada: The paper demonstrates the involvement of neuropeptide receptor NPY2R in presynaptic inhibition of endogenous glutamate release. SynGO ID: 4036 (PMID: 29775703) shows that the NPY2R is a receptor specific for the neuropeptide NPY.. Experimental description: Hippocampal neurones were dissociated from hippocampi of E18-E19 Wistar rat embryos.
Gene products: Npy2r

Annotated activities:
1. activity of Npy2r [PMID 11677256]
   part of: synaptic signaling via neuropeptide (occurs in glutamatergic synapse (part of hippocampal formation)) [PMID 11677256]